physcione
Homo sapiens, Comparative Toxicogenomics Database, MeSH C008905

Physcione results in decreased activity of protein:
- CYP1A2, SULT1A1 (PMID 27633141)

Physcione results in decreased expression of protein:
- BAX (PMID 22285236)

Physcione results in increased expression of protein:
- BAX (PMID 22285236)

Interactions in context:
- CYP21A2 protein results in increased hydroxylation of physcione (PMID 29667811)
- CYP2B6 protein results in increased hydroxylation of physcione (PMID 29667811)
- CYP2C19 protein results in increased hydroxylation of physcione (PMID 29667811)
- CYP3A4 protein results in increased hydroxylation of physcione (PMID 29667811)
- UGT1A9 protein results in increased glucuronidation of physcione (PMID 24854283)

Effects on cell and tissue processes:
- physcione results in decreased melatonin metabolic process, in Microsomes, Liver (PMID 27633141)
- physcione results in decreased melatonin metabolic process, in Hepatocytes, Cells, Cultured (PMID 27633141)
